# CLCNKA
Organism: Homo sapiens
Identifier: P51800
Protein name: Chloride channel protein ClC-Ka

Regulation collected from pathway and interaction resources:
KLF15 (Krueppel-like factor 15) represses transcription of CLCNKA [GEREDB, TFactS, TRRUST, DoRothEA confidence D; PMID 10982849, 11473619, 16615998]
MAZ (Myc-associated zinc finger protein) induces transcription of CLCNKA [TRRUST, DoRothEA confidence D; PMID 10982849, 11473619]
Binding partners, no direction known: CLCNKA [DIP, HINT, Lit-BM-17; PMID 17562318]

Intercellular roles and location: ion channel, plasma membrane, receptor, transmembrane, transporter